Pathway figure: PI3K/AKT Signaling Tips the Balance of Cytoskeletal Forces for Cancer Progression
Paper: PI3K/AKT Signaling Tips the Balance of Cytoskeletal Forces for Cancer Progression. Shuo Deng, et al. Cancers (Basel). 2022 Apr;14(7):1652. PMC8997157, F1
Automatic matches of the figure's words to Mus musculus gene names (unchecked): Egf, Hgf, Pdk1, Pten

Caption: Schematic diagram illustrating the PI3K/AKT/PTEN/mTOR signaling pathway in a cell. A ligand-engaged RTK binds PI3K either directly or indirectly, removing the inhibitory action of its p85 subunit on the catalytic p110 subunit. In physiological conditions, growth factors stimulate PI3K, which subsequently phosphorylates the phospholipid substrate PIP2 to generate the second messenger PIP3. PIP3 recruits and activates several functional targets, such as AKT isoform, PDK1, and others. The lipid phosphatase PTEN converts PIP3 to PIP2, which terminates accentuation of the growth signal to maintain normal cellular and tissue homeostasis. RTKs, receptor tyrosine kinases; IGF, insulin-like growth factors; EGF, epidermal growth factor; HGF, hepatocyte growth factor; VEGF, vascular endothelial growth factor; PTEN, phosphatase and tensin homolog; PI3K, phosphoinositide 3-kinase; PIP2, phosphatidylinositol 4,5-bisphosphate; PIP3, phosphatidylinositol 3,4,5-trisphosphate; PDK1, phosphoinositide-dependent kinase-1; AKT, protein kinase B; mTORC1, mammalian target of rapamycin complex 1. The figure was created with BioRender.com (accessed on 14 February 2022) and was exported under a paid subscription.
